Beta-1 adrenergic receptor (gene ADRB1, UniProt Q9TT96, BMDBP02579)

Organism: Bos taurus
Type: enzyme
Specific function: Beta-adrenergic receptors mediate the catecholamine-induced activation of adenylate cyclase through the action of G proteins. This receptor binds epinephrine and norepinephrine with approximately equal affinity. Mediates Ras activation through G(s)-alpha- and cAMP-mediated signaling (By similarity).

Associated metabolites
Epinephrine; Norepinephrine